# FnrN regulon

Organism: Sulfitobacter sp. EE-36
Source: RegPrecise 3
Regulator type: Transcription factor
Regulation mode: activator (repressor)
Size: 8 genes in 2 operons
Method: comparative genomics reconstruction; positions are relative to the first gene's start codon

Regulated operons:
- ccoG-ccoH-ccoI-ccoS. Site: TGTTTGATGCAGATCAAAGC at -74 (score 5.6). Genes: ccoG (EE36_02218): Type cbb3 cytochrome oxidase biogenesis protein CcoG, involved in Cu oxidation; ccoH (EE36_02213): Type cbb3 cytochrome oxidase biogenesis protein CcoH; ccoI (EE36_02208): Type cbb3 cytochrome oxidase biogenesis protein CcoI; Copper-translocating P-type ATPase (EC 3.6.3.4); ccoS (EE36_02203): Type cbb3 cytochrome oxidase biogenesis protein CcoS, involved in heme b insertion.
- ccoN-ccoO-ccoQ-ccoP. Site: CATTTGATCTAGATCAAGGC at -72 (score 5.7). Genes: ccoN (EE36_02238): Cytochrome c oxidase subunit CcoN (EC 1.9.3.1); ccoO (EE36_02233): Cytochrome c oxidase subunit CcoO (EC 1.9.3.1); ccoQ (EE36_02228): Cytochrome c oxidase subunit CcoQ (EC 1.9.3.1); ccoP (EE36_02223): Cytochrome c oxidase subunit CcoP (EC 1.9.3.1).

Biological process: Oxidative stress response; Nitrogen fixation
Effector: Oxygen
Regulator family: CRP
Regulator locus tag: EE36_11304
Regulog: FnrN - Rhodobacterales
